Protocadherin alpha-8 (gene PCDHA8, UniProt Q9Y5H6, HMDBP07885, locus 5q31); also called PCDH-alpha-8

Organism: Homo sapiens
Location: Cell membrane; Single-pass type I membrane protein
General function: Involved in calcium ion binding
Specific function: Potential calcium-dependent cell-adhesion protein. May be involved in the establishment and maintenance of specific neuronal connections in the brain
Domains: Cadherin (PF00028), Cadherin_2 (PF08266)

Associated metabolites
Calcium

Gene Ontology
Component: cell part; membrane; plasma membrane
Function: ion binding; cation binding; metal ion binding; binding; calcium ion binding
Process: cellular process; cell adhesion; cell-cell adhesion; homophilic cell adhesion

References
PMID 15489334, PMID 15372022, PMID 10380929